Organism: Rattus norvegicus
Source: PhosphoSitePlus kinase-substrate dataset
Notation: residue and position, then seven residues on each side, with modifiable residues in lower case

Substrates (1):
- Tnni3 (troponin I3, cardiac type): S43 AKKKSKIsAsRKLQL (in vitro, human kinase); T144 RGKFkRPtLRRVRIs in Troponin (in vitro, human kinase); S43 AKKKSKIsAsRKLQL (in vivo); T144 RGKFkRPtLRRVRIs in Troponin (in vivo)

Kinase: Tnni3k (TNNI3 interacting kinase)
